Substituted beta-amino acid (cpd12395) in ModelSEED biochemistry

KEGG C03806

Formed in:
- H2O + beta-Lactam <=> Substituted beta-amino acid (rxn06469, EC 3.5.2.6)
Consumed in:
- Substituted beta-amino acid <=> H2O + Penicillin G (rxn06650)